iECO111_1330: Murein Biosynthesis
Organism: Escherichia coli O111:H- str. 11128
15 reactions and 10 genes.

- 2 Undecaprenyl-diphospho-N-acetylmuramoyl-(N-acetylglucosamine)-L-ala-D-glu-meso-2,6-diaminopimeloyl-D-ala-D-ala [cytosol] => 2 H+ [cytosol] + Two linked disacharide pentapeptide murein units (uncrosslinked, middle of chain) [periplasm] + 2 Undecaprenyl diphosphate [cytosol]. Murein polymerizing transglycosylase, encoded by (mrcA and mviN) or (mrcB and mviN) or (mviN and pbpC). MetaNetX MNXR143249.
- Two linked disacharide pentapeptide murein units (uncrosslinked, middle of chain) => D-Alanine + Two disacharide linked murein units, pentapeptide crosslinked tetrapeptide (A2pm->D-ala) (middle of chain) in the periplasm. Murein crosslinking transpeptidase 1A:(A2pm->D-ala) (periplasm), encoded by ftsI or mrdA or mrcB or mrcA. MetaNetX MNXR101426.
- H2O + Two disacharide linked murein units, pentapeptide crosslinked tetrapeptide (A2pm->D-ala) (middle of chain) => D-Alanine + Two disacharide linked murein units, tetrapeptide corsslinked tetrapeptide (A2pm->D-ala) (middle of chain) in the periplasm. Murein D,D-carboxypeptidase (murein5px4p) (periplasm) (EC 3.4.16.4), encoded by dacA or dacB or dacC or dacD. MetaNetX MNXR143206.
- H2O + Two disacharide linked murein units, pentapeptide crosslinked tetrapeptide (A2pm->D-ala) (middle of chain) => D-Alanyl-D-alanine + Two disacharide linked murein units, tripeptide crosslinked tetrapeptide (A2pm->D-ala) (middle of chain) in the periplasm. Murein L,D-carboxypeptidase (murein5px4p) (periplasm) (EC 3.4.17.13), no gene assigned. MetaNetX MNXR143237.
- Two linked disacharide pentapeptide murein units (uncrosslinked, middle of chain) => D-Alanyl-D-alanine + Two disacharide linked murein units, pentapeptide corsslinked tripeptide (A2pm->A2pm) (middle of chain) in the periplasm. Murein crosslinking transpeptidase 1B:(A2pm->A2pm) (periplasm), encoded by mrcB or mrcA. MetaNetX MNXR143204.
- H2O + Two disacharide linked murein units, pentapeptide corsslinked tripeptide (A2pm->A2pm) (middle of chain) => D-Alanyl-D-alanine + Two disacharide linked murein units, tripeptide crosslinked tripeptide (A2pm->A2pm) (middle of chain) in the periplasm. Murein L,D-carboxypeptidase (murein5px3p) (periplasm) (EC 3.4.17.13), no gene assigned. MetaNetX MNXR143241.
- H2O + Two linked disacharide pentapeptide murein units (uncrosslinked, middle of chain) => D-Alanine + Two linked disacharide pentapeptide and tetrapeptide murein units (uncrosslinked, middle of chain) in the periplasm. Murein D,D-carboxypeptidase (murein5p5p) (periplasm) (EC 3.4.16.4), encoded by dacA or dacB or dacC or dacD. MetaNetX MNXR101431.
- H2O + Two linked disacharide pentapeptide and tetrapeptide murein units (uncrosslinked, middle of chain) => D-Alanine + Two linked disacharide tetrapeptide murein units (uncrosslinked, middle of chain) in the periplasm. Murein D,D-carboxypeptidase (murein5p4p) (periplasm) (EC 3.4.16.4), encoded by dacA or dacB or dacC or dacD. MetaNetX MNXR143208.
- H2O + Two linked disacharide tetrapeptide murein units (uncrosslinked, middle of chain) => D-Alanine + Two linked disacharide tetrapeptide and tripeptide murein units (uncrosslinked, middle of chain) in the periplasm. Murein L,D-carboxypeptidase (murein4p4p) (periplasm) (EC 3.4.17.13), no gene assigned. MetaNetX MNXR143238.
- H2O + Two linked disacharide tetrapeptide and tripeptide murein units (uncrosslinked, middle of chain) => D-Alanine + Two linked disacharide tripeptide murein units (uncrosslinked, middle of chain) in the periplasm. Murein L,D-carboxypeptidase (murein4p3p) (periplasm) (EC 3.4.17.13), no gene assigned. MetaNetX MNXR143240.
- H2O + Two linked disacharide pentapeptide murein units (uncrosslinked, middle of chain) => D-Alanyl-D-alanine + Two linked disacharide pentapeptide and tripeptide murein units (uncrosslinked, middle of chain) in the periplasm. Murein L,D-carboxypeptidase (murein5p5p) (periplasm) (EC 3.4.17.13), no gene assigned. MetaNetX MNXR143239.
- H2O + Two linked disacharide pentapeptide and tripeptide murein units (uncrosslinked, middle of chain) => D-Alanine + Two linked disacharide tetrapeptide and tripeptide murein units (uncrosslinked, middle of chain) in the periplasm. Murein D,D-carboxypeptidase (murein5p3p) (periplasm) (EC 3.4.16.4), encoded by dacA or dacB or dacC or dacD. MetaNetX MNXR143209.
- Two linked disacharide pentapeptide murein units (uncrosslinked, middle of chain) [periplasm] + Undecaprenyl-diphospho-N-acetylmuramoyl-(N-acetylglucosamine)-L-ala-D-glu-meso-2,6-diaminopimeloyl-D-ala-D-ala [cytosol] => H+ [cytosol] + Three linked disacharide pentapeptide murein units (uncrosslinked, middle of chain) [periplasm] + Undecaprenyl diphosphate [cytosol]. Murein polymerizing transglycosylase 2 (three linked units), encoded by (mrcA and mviN) or (mrcB and mviN) or (mviN and pbpC). MetaNetX MNXR143250.
- Three linked disacharide pentapeptide murein units (uncrosslinked, middle of chain) => 2 D-Alanine + Three disacharide linked murein units (pentapeptide crosslinked tetrapeptide (A2pm->D-ala) tetrapeptide corsslinked tetrapeptide (A2pm->D-ala)) (middle of chain) in the periplasm. Murein crosslinking transpeptidase 1A:(A2pm->D-ala) (periplasm), encoded by ftsI or mrdA or mrcA or mrcB. MetaNetX MNXR143205.
- H2O + Three disacharide linked murein units (pentapeptide crosslinked tetrapeptide (A2pm->D-ala) tetrapeptide corsslinked tetrapeptide (A2pm->D-ala)) (middle of chain) => D-Alanine + Three disacharide linked murein units (tetrapeptide crosslinked tetrapeptide (A2pm->D-ala) & tetrapeptide corsslinked tetrapeptide (A2pm->D-ala)) (middle of chain) in the periplasm. Murein D,D-carboxypeptidase (murein5px4px4p) (periplasm) (EC 3.4.16.4), encoded by dacA or dacB or dacC or dacD. MetaNetX MNXR143207.